Pathway figure: Workflow and methodology used in this work
Paper: Quantitative Dynamic Analysis of de novo Sphingolipid Biosynthesis in Arabidopsis thaliana. Abraham Osinuga, et al. bioRxiv. 2023 Dec 12;NA(NA). PMC10723408, F1
Text mining of the figure suggests these Homo sapiens genes: HLA-DRB1, VIT, SET, CIT, EMD

Caption: (A) Experiment design and labeling workflow depicting cell culture, growth, isotope labeling, quantification, and initial metabolomics analysis. (B) Schematic illustration of the step-by-step procedure employed to obtain transient metabolic fluxes and analyze the inherent dynamic modulations of the Arabidopsis sphingolipid biosynthesis pathway. (C) In silico knockout (KO)/essentiality hypothesis testing using the customized MATLAB implementation of r-DMFA modeling framework. Within the metabolic network, hypothetical enzyme perturbations were introduced and assessed using the r-DMFA modeling framework in MATLAB, highlighting transient flux alterations. By comparing the model-generated fluxes with those observed in a wild-type reference model, this method efficiently guides and streamlines subsequent experimental validations, reducing the need for repeated iterations
